Protein: Ahr (aryl hydrocarbon receptor)
Species: Rattus norvegicus
Database: PhosphoSitePlus regulatory sites
Protein type: DNA-binding; Transcription factor
UniProt: P41738

Modified sites with a known effect (2):
- Y320 phosphorylation: LCNKGSGyQFIHAAD | domain PAS_3 | process: transcription, altered | PMID 15451023
- T385 phosphorylation: IATQRPLtDEEGREH | process: transcription, altered | PMID 15451023
